Candidate Homo sapiens genes, from OCR of the figure and alias matching: IK, WIPI2, WIPI1, ATG12, ATG5, ATG7, ATG16L1, ATG10

Caption: Canonical autophagy pathway. Autophagy is a multistep process that includes the following steps: initiation, nucleation, elongation, maturation and fusion with the lysosome. Several proteins referred to as autophagy related genes regulate this process. Autophagy is stimulated under basal conditions and is induced by stress, for example nutrient deprivation. ATG: Autophagy related genes; ER: Endothelial reticulum; FIP200: FAK family kinase interacting protein of 200 kDa; LC3: Light chain 3; PE: Phosphatidylethanolamine; PI3P: Phosphatidylinositol-3-phospate 3; ULK1: Unc-51-like kinase 1; VPS34: Vacuole protein sorting 34.
Paper: Molecular modulation of autophagy: New venture to target resistant cancer stem cells. Harpreet K Mandhair, et al. World J Stem Cells. 2020 May 26;12(5):303-322. PMC7280868, F1
Pathway figure: Canonical autophagy pathway
